MAP3K10 (Homo sapiens): relations recorded in Comparative Toxicogenomics Database
This database curates links between chemicals and genes. Its gene-to-gene pairs are inferred by rule, often only because both genes are linked to the same chemical, so the cited papers may not show a direct effect.

MAP3K10 has its expression controlled by INS [PMID 28628672].
MAP3K10 is affected by 2-palmitoylglycerol [PMID 37199045]; 3-isobutyl-1-methyl-7H-xanthine [PMID 28628672]; 4,4'-sulfonyldiphenol [PMID 28628672]; N(alpha)-methyl-L-tryptophan [PMID 31054353]; acrylamide [PMID 32763439]; aristolochic acid A [PMID 33212167]; arsenite(3-) [PMID 23974009]; atrazine [PMID 22378314, 25929836]; benzo[a]pyrene [PMID 27901495]; calcitriol [PMID 21592394]; crocidolite asbestos [PMID 17331233]; dexamethasone [PMID 28628672]; doxorubicin [PMID 29803840]; indometacin [PMID 28628672]; lead(0) [PMID 28903495]; methylparaben [PMID 31745603]; silicon dioxide [PMID 25895662]; sunitinib [PMID 31533062]; testosterone [PMID 21592394].